MNXR205549: reaction in the MetaNetX namespace

Reaction: bilirubin IXalpha bis-beta-D-glucuronoside (MNXM1104084) + (4Z,15Z)-bilirubin IXalpha (MNXM1371811) = 2 mono(glucosyluronic acid)bilirubin(2-) (MNXM1560568)
Mass and charge balanced.

The same reaction in each source database:
- VMH HMR_4767: bis(beta-glucosyluronate)bilirubin + bilirubin(2-) => 2 mono(glucosyluronic acid)bilirubin(2-)
